MNXR164265: nicotinate-nucleotide--dimethylbenzimidazole phosphoribosyltransferase

Reaction: 5-Methoxybenzimidazole (MNXM1100406) + nicotinate beta-D-ribonucleotide (MNXM1108016) = H(+) (MNXM1) + nicotinate (MNXM274) + 5-methoxybenzimidazole ribotide phosphate (MNXM818817)
Mass and charge balanced.
Compounds:
- 5-Methoxybenzimidazole (MNXM1100406; keggC:C22450), C8H8N2O, charge 0, SMILES COC1=CC2=C(C=C1)NC=N2
- nicotinate beta-D-ribonucleotide (MNXM1108016; chebi:57502), C11H12NO9P, charge -2, SMILES O=C([O-])C1=CC=C[N+]([C@@H]2O[C@H](COP(=O)([O-])[O-])[C@@H](O)[C@H]2O)=C1
- H(+) (MNXM1; mnx:PROTON), H, charge 1, SMILES [H+]
- nicotinate (MNXM274; chebi:32544), C6H4NO2, charge -1, SMILES O=C([O-])C1=CN=CC=C1
- 5-methoxybenzimidazole ribotide phosphate (MNXM818817; metacycM:CPD-20831), C13H15N2O8P, charge -2, SMILES COC1=CC2=C(C=C1)N([C@H]1O[C@H](COP(=O)([O-])[O-])[C@@H](O)[C@H]1O)C=N2
EC numbers: 2.4.2.21 (nicotinate-nucleotide--dimethylbenzimidazole phosphoribosyltransferase)

The same reaction in each source database:
- MetaCyc RXN-19300: beta-nicotinate D-ribonucleotide + 5-methoxybenzimidazole => 5-methoxybenzimidazole ribotide phosphate + nicotinate + H+
- ModelSEED rxn44112: Nicotinate ribonucleotide + 5-methoxy-benzimidazole = H+ + Niacin + 5-methoxybenzimidazole ribotide phosphate
